Pathway: glycine biosynthesis
Organism: Sulfurovum sp. (strain NBC37-1)

Class: Amino-acid biosynthesis

Sub-pathway: glycine from L-serine
Step 1 of 1: Serine hydroxymethyltransferase, gene glyA (SUN_0477), UniProt A6Q7H8, EC 2.1.2.1
  (6R)-5,10-methylene-5,6,7,8-tetrahydrofolate + glycine + H2O = (6S)-5,6,7,8-tetrahydrofolate + L-serine [RHEA:15481]
  Cofactors: pyridoxal 5'-phosphate
  Location: Cytoplasm
  Function: Catalyzes the reversible interconversion of serine and glycine with tetrahydrofolate (THF) serving as the one-carbon carrier. This reaction serves as the major source of one-carbon groups required for the biosynthesis of purines, thymidylate, methionine, and other important biomolecules. Also exhibits THF-independent aldolase activity toward beta-hydroxyamino acids, producing glycine and aldehydes, via a retro-aldol mechanism.
  Evidence for the pathway: by sequence model
